# PBX3 (PBX homeobox 3)

Organism: Homo sapiens
Source: CollecTRI2
Regulator class: DNA-binding transcription factor
Content: signed links from curated resources and from text mining of abstracts (ExTRI2); counts in brackets are statements of an increase or a decrease

Activated targets (23):
- FLT3 (fms related receptor tyrosine kinase 3): ExTRI2; PMID 25911551
- RAF1 (Raf-1 proto-oncogene, serine/threonine kinase): ExTRI2; PMID 28934982
- MMP9 (matrix metallopeptidase 9): ExTRI2; PMID 27900025
- VIM (vimentin): ExTRI2; PMID 27900025
- SRC (SRC proto-oncogene, non-receptor tyrosine kinase): ExTRI2; PMID 32047817
- TLX3 (T cell leukemia homeobox 3): ExTRI2; PMID 15466398
- NOTCH3 (notch receptor 3): ExTRI2; PMID 26420065
- SNHG10 (small nucleolar RNA host gene 10): ExTRI2; PMID 32712782
- CACNA2D1 (calcium voltage-gated channel auxiliary subunit alpha2delta 1): ExTRI2; PMID 26420065
- MEIS1 (Meis homeobox 1): ExTRI2; PMID 25911551
- BCAT1 (branched chain amino acid transaminase 1): ExTRI2; PMID 36418376
- CDH2 (cadherin 2): ExTRI2; PMID 27900025
- PCNA (proliferating cell nuclear antigen): ExTRI2; PMID 24375258
- SOX2 (SRY-box transcription factor 2): ExTRI2; PMID 26420065
- OTX1 (orthodenticle homeobox 1): ExTRI2 (2 up, 0 down); PMID 32325080
- G6PD (glucose-6-phosphate dehydrogenase): ExTRI2 (3 up, 0 down); PMID 37781025
- LIN28A (lin-28 RNA binding posttranscriptional regulator A): ExTRI2; PMID 30016974
- HMGB1 (high mobility group box 1): ExTRI2 (2 up, 0 down); PMID 29484406
- JARID2 (jumonji and AT-rich interaction domain containing 2): ExTRI2; PMID 35592389
- EPCAM (epithelial cell adhesion molecule): ExTRI2; PMID 26420065
- DLG1 (discs large MAGUK scaffold protein 1): ExTRI2; PMID 35592389
- TRIB2 (tribbles pseudokinase 2): ExTRI2; PMID 25911551
- AKT1 (AKT serine/threonine kinase 1): ExTRI2 (3 up, 0 down); PMID 29225475, 32047817, 27900025

Repressed targets (8):
- CDH1 (cadherin 1): ExTRI2; PMID 27900025
- CDK2 (cyclin dependent kinase 2): ExTRI2; PMID 28288874
- CDKN1A (cyclin dependent kinase inhibitor 1A): ExTRI2; PMID 33526870
- CYP1B1 (cytochrome P450 family 1 subfamily B member 1): ExTRI2; PMID 33389498
- FGF8 (fibroblast growth factor 8): SIGNOR (0 up, 6 down); PMID 10026229
- IL6 (interleukin 6): ExTRI2; PMID 29484406
- MMP2 (matrix metallopeptidase 2): ExTRI2; PMID 28288874
- TP53 (tumor protein p53): ExTRI2 (0 up, 2 down); PMID 33526870

Targets with no sign in the literature, given a positive sign by the database's default rules (3):
- ACAN (aggrecan): ExTRI2; PMID 28404547
- COL2A1 (collagen type II alpha 1 chain): ExTRI2; PMID 28404547
- MMP13 (matrix metallopeptidase 13): ExTRI2; PMID 28404547
